Scgb3a2: innate immunity interactions
Curated in InnateDB. Organism: Mus musculus.

- NKX2-1 interacts with Scgb3a2 (physical association; Scgb3a2 dna). unspecified method, PMID 11682631; electrophoretic mobility supershift assay, epithelial cell, lung adenocarcinoma cell line, PMID 11682631